# Butyrophilin and butyrophilin-like proteins
Organism: Homo sapiens
Source: scConnect, family

Members (3):
1. BTN3A1, BTNL3, BTNL8